Organism: Homo sapiens

Steps (the source gives no order; links and order are inferred where one step's product is used by another):

Step 1: Complex assembly
Ku70 (XRCC6) + Ku80 (XRCC5) -> Ku [nucleus]
Where:
  Ku = complex of Ku70 (XRCC6), Ku80 (XRCC5)
PMID: 9813006, 11152690, 9422740, 8756676, 9362500, 9341172, 9461456
Next: step 2

Step 2: Transport
Ku [nucleus] -> Ku [site of double-strand break]
Positive regulators: the process DNA end binding
PMID: 8486707, 10391954, 11493912, 8463290, 3015926, 2769755, 10075677
Next: step 3

Step 3: Complex assembly
Ku [site of double-strand break] + Artemis/DNA-PKcs -> Ku/Artemis/DNA-PKcs [site of double-strand break]
Where:
  Artemis/DNA-PKcs = complex of DNA-PKcs (PRKDC), Artemis (DCLRE1C)
  Ku/Artemis/DNA-PKcs = complex of DNA-PKcs (PRKDC), Ku70 (XRCC6), Artemis (DCLRE1C), Ku80 (XRCC5)
PMID: 17438073, 8041718, 1465419, 18334221, 11955432, 17159921, 12065431, 10075677, 8422676, 9305651, 9512523, 15758953
Next: step 4

Step 4: Complex assembly
2 Ku/Artemis/DNA-PKcs -> Ku/Artemis/DNA-PKcs (dimer) {form 2}
Compartment: site of double-strand break
Positive regulators: the process synapse assembly
Where:
  Ku/Artemis/DNA-PKcs (dimer) {form 2} = complex of 2 Artemis (DCLRE1C) {active}, 2 Ku70 (XRCC6), 2 DNA-PKcs (PRKDC) {O-phospho-L-threonine at 2609, O-phospho-L-serine at 2612, O-phospho-L-threonine at 2638, O-phospho-L-threonine at 2647}, 2 Ku80 (XRCC5)
PMID: 18440975, 11955432, 10075677, 17526517, 16874298, 15258142, 12231622, 17438073, 12649176, 12065431, 15314205, 12186630, 14654699, 15936993, 16314509, 17353268
Next: step 5

Step 5
Ku/Artemis/DNA-PKcs (dimer) {form 2} -> Ku/Artemis/DNA-PKcs (dimer) {form 1}
Compartment: site of double-strand break
Positive regulators: the process nuclease activity
Where:
  Ku/Artemis/DNA-PKcs (dimer) {form 1} = complex of 2 Artemis (DCLRE1C) {active}, 2 DNA-PKcs (PRKDC) {O-phospho-L-serine at 2023, O-phospho-L-serine at 2029, O-phospho-L-serine at 2041, O-phospho-L-serine at 2053, O-phospho-L-serine at 2056, O-phospho-L-threonine at 2609, O-phospho-L-serine at 2612, O-phospho-L-threonine at 2638, O-phospho-L-threonine at 2647}, 2 Ku70 (XRCC6), 2 Ku80 (XRCC5)
PMID: 16314509
Next: step 16, step 13, step 18, step 6, double-strand break repair via homologous recombination

Step 6: Complex assembly
Pol Mu (POLM) + Ku/Artemis/DNA-PKcs (dimer) {form 1} [site of double-strand break] -> Ku/Artemis/DNA-PKcs (dimer)/Pol Mu [site of double-strand break]
Where:
  Ku/Artemis/DNA-PKcs (dimer)/Pol Mu = complex of 2 Artemis (DCLRE1C) {active}, Pol Mu (POLM), 2 DNA-PKcs (PRKDC) {O-phospho-L-serine at 2023, O-phospho-L-serine at 2029, O-phospho-L-serine at 2041, O-phospho-L-serine at 2053, O-phospho-L-serine at 2056, O-phospho-L-threonine at 2609, O-phospho-L-serine at 2612, O-phospho-L-threonine at 2638, O-phospho-L-threonine at 2647}, 2 Ku70 (XRCC6), 2 Ku80 (XRCC5)
PMID: 16061182, 18397950, 12640116, 12077346, 15574326
Next: step 7

Step 7: Complex assembly
XRCC4 (dimer)/Ligase IV + Ku/Artemis/DNA-PKcs (dimer)/Pol Mu [site of double-strand break] -> Ku/Artemis/DNA-PKcs (dimer)/Pol Mu/XRCC4 (dimer)/Ligase IV {form 2} [site of double-strand break]
Where:
  XRCC4 (dimer)/Ligase IV = complex of 2 XRCC4, Ligase IV (LIG4)
  Ku/Artemis/DNA-PKcs (dimer)/Pol Mu/XRCC4 (dimer)/Ligase IV {form 2} = complex of 2 Artemis (DCLRE1C) {active}, 2 XRCC4, Pol Mu (POLM), 2 DNA-PKcs (PRKDC) {O-phospho-L-serine at 2023, O-phospho-L-serine at 2029, O-phospho-L-serine at 2041, O-phospho-L-serine at 2053, O-phospho-L-serine at 2056, O-phospho-L-threonine at 2609, O-phospho-L-serine at 2612, O-phospho-L-threonine at 2638, O-phospho-L-threonine at 2647}, Ligase IV (LIG4), 2 Ku70 (XRCC6), 2 Ku80 (XRCC5)
PMID: 9242410, 8548796, 10854421, 9430729, 12640116, 15520013, 17290226, 14607114, 17241822, 12077346, 15574326, 10757784
Next: step 8, step 12, double-strand break repair via nonhomologous end joining, immunoglobulin light chain V-J recombination

Step 8
Ku/Artemis/DNA-PKcs (dimer)/Pol Mu/XRCC4 (dimer)/Ligase IV {form 2} -> Ku/Artemis/DNA-PKcs (dimer)/Pol Mu/XRCC4 (dimer)/Ligase IV {form 1}
Compartment: site of double-strand break
Catalysed by: CK2
Where:
  Ku/Artemis/DNA-PKcs (dimer)/Pol Mu/XRCC4 (dimer)/Ligase IV {form 1} = complex of 2 XRCC4 {O-phospho-L-threonine at 233}, 2 Artemis (DCLRE1C) {active}, Pol Mu (POLM), 2 DNA-PKcs (PRKDC) {O-phospho-L-serine at 2023, O-phospho-L-serine at 2029, O-phospho-L-serine at 2041, O-phospho-L-serine at 2053, O-phospho-L-serine at 2056, O-phospho-L-threonine at 2609, O-phospho-L-serine at 2612, O-phospho-L-threonine at 2638, O-phospho-L-threonine at 2647}, Ligase IV (LIG4), 2 Ku70 (XRCC6), 2 Ku80 (XRCC5)
  CK2 = any of (alpha)2 (beta)2CK2, (alpha) (alpha prime) (beta)2 CK2, (alpha prime)2 (beta)2 CK2
PMID: 15380105, 15385968, 17396150, 17353262
Next: step 9, step 10, step 11

Step 9: Complex assembly
Ku/Artemis/DNA-PKcs (dimer)/Pol Mu/XRCC4 (dimer)/Ligase IV {form 1} [site of double-strand break] + PNKP -> Ku/Artemis/DNA-PKcs (dimer)/Pol Mu/XRCC4 (dimer)/Ligase IV/PNKP [site of double-strand break]
Where:
  Ku/Artemis/DNA-PKcs (dimer)/Pol Mu/XRCC4 (dimer)/Ligase IV/PNKP = complex of 2 XRCC4 {O-phospho-L-threonine at 233}, 2 Artemis (DCLRE1C) {active}, Pol Mu (POLM), 2 DNA-PKcs (PRKDC) {O-phospho-L-serine at 2023, O-phospho-L-serine at 2029, O-phospho-L-serine at 2041, O-phospho-L-serine at 2053, O-phospho-L-serine at 2056, O-phospho-L-threonine at 2609, O-phospho-L-serine at 2612, O-phospho-L-threonine at 2638, O-phospho-L-threonine at 2647}, Ligase IV (LIG4), 2 Ku70 (XRCC6), PNKP, 2 Ku80 (XRCC5)
PMID: 15385968, 16333323
Next: double-strand break repair via nonhomologous end joining

Step 10: Complex assembly
Ku/Artemis/DNA-PKcs (dimer)/Pol Mu/XRCC4 (dimer)/Ligase IV {form 1} [site of double-strand break] + Aprataxin (APTX) -> Ku/Artemis/DNA-PKcs (dimer)/Pol Mu/XRCC4 (dimer)/Ligase IV/Aprataxin [site of double-strand break]
Where:
  Ku/Artemis/DNA-PKcs (dimer)/Pol Mu/XRCC4 (dimer)/Ligase IV/Aprataxin = complex of 2 XRCC4 {O-phospho-L-threonine at 233}, 2 Artemis (DCLRE1C) {active}, Pol Mu (POLM), 2 DNA-PKcs (PRKDC) {O-phospho-L-serine at 2023, O-phospho-L-serine at 2029, O-phospho-L-serine at 2041, O-phospho-L-serine at 2053, O-phospho-L-serine at 2056, O-phospho-L-threonine at 2609, O-phospho-L-serine at 2612, O-phospho-L-threonine at 2638, O-phospho-L-threonine at 2647}, Ligase IV (LIG4), 2 Ku70 (XRCC6), Aprataxin (APTX), 2 Ku80 (XRCC5)
PMID: 15380105, 16964241
Next: double-strand break repair via nonhomologous end joining

Step 11: Complex assembly
Ku/Artemis/DNA-PKcs (dimer)/Pol Mu/XRCC4 (dimer)/Ligase IV {form 1} [site of double-strand break] + APLF -> Ku/Artemis/DNA-PKcs (dimer)/Pol Mu/XRCC4 (dimer)/Ligase IV/APLF [site of double-strand break]
Where:
  Ku/Artemis/DNA-PKcs (dimer)/Pol Mu/XRCC4 (dimer)/Ligase IV/APLF = complex of 2 XRCC4 {O-phospho-L-threonine at 233}, 2 Artemis (DCLRE1C) {active}, Pol Mu (POLM), 2 DNA-PKcs (PRKDC) {O-phospho-L-serine at 2023, O-phospho-L-serine at 2029, O-phospho-L-serine at 2041, O-phospho-L-serine at 2053, O-phospho-L-serine at 2056, O-phospho-L-threonine at 2609, O-phospho-L-serine at 2612, O-phospho-L-threonine at 2638, O-phospho-L-threonine at 2647}, Ligase IV (LIG4), 2 Ku70 (XRCC6), APLF, 2 Ku80 (XRCC5)
PMID: 17396150, 17353262
Next: double-strand break repair via nonhomologous end joining

Step 12: Complex assembly
Ku/Artemis/DNA-PKcs (dimer)/Pol Mu/XRCC4 (dimer)/Ligase IV {form 2} [site of double-strand break] + XLF (dimer) -> Ku/Artemis/DNA-PKcs (dimer)/Pol Mu/XRCC4 (dimer)/Ligase IV/XLF (dimer) [site of double-strand break]
Where:
  XLF (dimer) = complex of 2 XLF (NHEJ1)
  Ku/Artemis/DNA-PKcs (dimer)/Pol Mu/XRCC4 (dimer)/Ligase IV/XLF (dimer) = complex of 2 Artemis (DCLRE1C) {active}, 2 XRCC4, Pol Mu (POLM), 2 DNA-PKcs (PRKDC) {O-phospho-L-serine at 2023, O-phospho-L-serine at 2029, O-phospho-L-serine at 2041, O-phospho-L-serine at 2053, O-phospho-L-serine at 2056, O-phospho-L-threonine at 2609, O-phospho-L-serine at 2612, O-phospho-L-threonine at 2638, O-phospho-L-threonine at 2647}, 2 XLF (NHEJ1), Ligase IV (LIG4), 2 Ku70 (XRCC6), 2 Ku80 (XRCC5)
PMID: 17717001, 18158905, 18046455, 17470781, 16571728, 16439205
Next: double-strand break repair via nonhomologous end joining, V(D)J recombination

Step 13: Complex assembly
POLL + Ku/Artemis/DNA-PKcs (dimer) {form 1} [site of double-strand break] -> Ku/Artemis/DNA-PKcs (dimer)/POLL [site of double-strand break]
Where:
  Ku/Artemis/DNA-PKcs (dimer)/POLL = complex of 2 Artemis (DCLRE1C) {active}, 2 DNA-PKcs (PRKDC) {O-phospho-L-serine at 2023, O-phospho-L-serine at 2029, O-phospho-L-serine at 2041, O-phospho-L-serine at 2053, O-phospho-L-serine at 2056, O-phospho-L-threonine at 2609, O-phospho-L-serine at 2612, O-phospho-L-threonine at 2638, O-phospho-L-threonine at 2647}, POLL, 2 Ku70 (XRCC6), 2 Ku80 (XRCC5)
PMID: 14561766, 16061182, 15574326
Next: step 14

Step 14: Complex assembly
XRCC4 (dimer)/Ligase IV + Ku/Artemis/DNA-PKcs (dimer)/POLL [site of double-strand break] -> Ku/Artemis/DNA-PKcs (dimer)/POLL/XRCC4 (dimer)/Ligase IV [site of double-strand break]
Where:
  Ku/Artemis/DNA-PKcs (dimer)/POLL/XRCC4 (dimer)/Ligase IV = complex of 2 Artemis (DCLRE1C) {active}, 2 XRCC4, 2 DNA-PKcs (PRKDC) {O-phospho-L-serine at 2023, O-phospho-L-serine at 2029, O-phospho-L-serine at 2041, O-phospho-L-serine at 2053, O-phospho-L-serine at 2056, O-phospho-L-threonine at 2609, O-phospho-L-serine at 2612, O-phospho-L-threonine at 2638, O-phospho-L-threonine at 2647}, POLL, Ligase IV (LIG4), 2 Ku70 (XRCC6), 2 Ku80 (XRCC5)
PMID: 9242410, 8548796, 10854421, 9430729, 15520013, 17290226, 14561766, 14607114, 17241822, 15574326, 10757784
Next: step 15, double-strand break repair via nonhomologous end joining, immunoglobulin heavy chain V-D-J recombination

Step 15: Complex assembly
Ku/Artemis/DNA-PKcs (dimer)/POLL/XRCC4 (dimer)/Ligase IV [site of double-strand break] + XLF (dimer) -> Ku/Artemis/DNA-PKcs (dimer)/POLL/XRCC4 (dimer)/Ligase IV/XLF (dimer) [site of double-strand break]
Where:
  Ku/Artemis/DNA-PKcs (dimer)/POLL/XRCC4 (dimer)/Ligase IV/XLF (dimer) = complex of 2 Artemis (DCLRE1C) {active}, 2 XRCC4, 2 DNA-PKcs (PRKDC) {O-phospho-L-serine at 2023, O-phospho-L-serine at 2029, O-phospho-L-serine at 2041, O-phospho-L-serine at 2053, O-phospho-L-serine at 2056, O-phospho-L-threonine at 2609, O-phospho-L-serine at 2612, O-phospho-L-threonine at 2638, O-phospho-L-threonine at 2647}, 2 XLF (NHEJ1), POLL, Ligase IV (LIG4), 2 Ku70 (XRCC6), 2 Ku80 (XRCC5)
PMID: 17717001, 18158905, 18046455, 17470781, 16571728, 16439205
Next: double-strand break repair via nonhomologous end joining, V(D)J recombination

Step 16: Complex assembly
DNTT + Ku/Artemis/DNA-PKcs (dimer) {form 1} [site of double-strand break] -> Ku/Artemis/DNA-PKcs (dimer)/DNTT [site of double-strand break]
Where:
  Ku/Artemis/DNA-PKcs (dimer)/DNTT = complex of 2 Artemis (DCLRE1C) {active}, 2 DNA-PKcs (PRKDC) {O-phospho-L-serine at 2023, O-phospho-L-serine at 2029, O-phospho-L-serine at 2041, O-phospho-L-serine at 2053, O-phospho-L-serine at 2056, O-phospho-L-threonine at 2609, O-phospho-L-serine at 2612, O-phospho-L-threonine at 2638, O-phospho-L-threonine at 2647}, DNTT, 2 Ku70 (XRCC6), 2 Ku80 (XRCC5)
PMID: 12077346, 10395677
Next: step 17

Step 17: Complex assembly
XRCC4 (dimer)/Ligase IV + Ku/Artemis/DNA-PKcs (dimer)/DNTT [site of double-strand break] -> Ku/Artemis/DNA-PKcs (dimer)/DNTT/XRCC4 (dimer)/Ligase IV [site of double-strand break]
Where:
  Ku/Artemis/DNA-PKcs (dimer)/DNTT/XRCC4 (dimer)/Ligase IV = complex of 2 Artemis (DCLRE1C) {active}, 2 XRCC4, 2 DNA-PKcs (PRKDC) {O-phospho-L-serine at 2023, O-phospho-L-serine at 2029, O-phospho-L-serine at 2041, O-phospho-L-serine at 2053, O-phospho-L-serine at 2056, O-phospho-L-threonine at 2609, O-phospho-L-serine at 2612, O-phospho-L-threonine at 2638, O-phospho-L-threonine at 2647}, DNTT, Ligase IV (LIG4), 2 Ku70 (XRCC6), 2 Ku80 (XRCC5)
PMID: 9242410, 8548796, 10854421, 9430729, 15520013, 14607114, 17241822, 12077346, 10757784
Next: double-strand break repair via nonhomologous end joining, V(D)J recombination

Step 18
IP6 + Ku/Artemis/DNA-PKcs (dimer) {form 1} [site of double-strand break] -> Ku/Artemis/DNA-PKcs (dimer)IP6 [site of double-strand break]
Where:
  Ku/Artemis/DNA-PKcs (dimer)IP6 = complex of 2 Artemis (DCLRE1C) {active}, IP6, 2 DNA-PKcs (PRKDC) {O-phospho-L-serine at 2023, O-phospho-L-serine at 2029, O-phospho-L-serine at 2041, O-phospho-L-serine at 2053, O-phospho-L-serine at 2056, O-phospho-L-threonine at 2609, O-phospho-L-serine at 2612, O-phospho-L-threonine at 2638, O-phospho-L-threonine at 2647}, 2 Ku70 (XRCC6), 2 Ku80 (XRCC5)
PMID: 11953323, 11030616
Next: double-strand break repair via nonhomologous end joining

Participating genes (13): APLF, APTX, DCLRE1C, DNTT, LIG4, NHEJ1, PNKP, POLL, POLM, PRKDC, XRCC4, XRCC5, XRCC6

These steps make up the pathway: DNA-PK pathway in nonhomologous end joining
NCI-Nature Pathway Interaction Database dnapk_pathway

Outcomes:
- double-strand break repair via nonhomologous end joining: positive regulators: Ku/Artemis/DNA-PKcs (dimer)/Pol Mu/XRCC4 (dimer)/Ligase IV/APLF
- double-strand break repair via nonhomologous end joining: positive regulators: Ku/Artemis/DNA-PKcs (dimer)/Pol Mu/XRCC4 (dimer)/Ligase IV/PNKP
- double-strand break repair via nonhomologous end joining: positive regulators: Ku/Artemis/DNA-PKcs (dimer)/Pol Mu/XRCC4 (dimer)/Ligase IV/Aprataxin
- double-strand break repair via nonhomologous end joining: positive regulators: Ku/Artemis/DNA-PKcs (dimer)/POLL/XRCC4 (dimer)/Ligase IV/XLF (dimer)
- double-strand break repair via nonhomologous end joining: positive regulators: Ku/Artemis/DNA-PKcs (dimer)/Pol Mu/XRCC4 (dimer)/Ligase IV {form 2}
- double-strand break repair via nonhomologous end joining: positive regulators: Ku/Artemis/DNA-PKcs (dimer)/Pol Mu/XRCC4 (dimer)/Ligase IV/XLF (dimer)
- double-strand break repair via nonhomologous end joining: positive regulators: Ku/Artemis/DNA-PKcs (dimer)IP6
- double-strand break repair via nonhomologous end joining: positive regulators: Ku/Artemis/DNA-PKcs (dimer)/POLL/XRCC4 (dimer)/Ligase IV
- double-strand break repair via nonhomologous end joining: positive regulators: Ku/Artemis/DNA-PKcs (dimer)/DNTT/XRCC4 (dimer)/Ligase IV
- immunoglobulin heavy chain V-D-J recombination: positive regulators: Ku/Artemis/DNA-PKcs (dimer)/POLL/XRCC4 (dimer)/Ligase IV
- immunoglobulin light chain V-J recombination: positive regulators: Ku/Artemis/DNA-PKcs (dimer)/Pol Mu/XRCC4 (dimer)/Ligase IV {form 2}
- double-strand break repair via homologous recombination: inhibitors (-): Ku/Artemis/DNA-PKcs (dimer) {form 1}
- V(D)J recombination: positive regulators: Ku/Artemis/DNA-PKcs (dimer)/DNTT/XRCC4 (dimer)/Ligase IV
- V(D)J recombination: positive regulators: Ku/Artemis/DNA-PKcs (dimer)/Pol Mu/XRCC4 (dimer)/Ligase IV/XLF (dimer)
- V(D)J recombination: positive regulators: Ku/Artemis/DNA-PKcs (dimer)/POLL/XRCC4 (dimer)/Ligase IV/XLF (dimer)